MNXR203175: reaction in the MetaNetX namespace

Reaction: (2E)-geranyl diphosphate (MNXM100) = diphosphate (MNXM11) + isoterpinolene (MNXM156939)
Mass and charge balanced.

The same reaction in each source database:
- Rhea 80395: (2E)-geranyl diphosphate = isoterpinolene + diphosphate
